miR-149
Homo sapiens, miRTarBase

Content: experimentally tested microRNA to target interactions; genes are those of the organism named

Repressed targets with strong evidence (1):
- ASAP3 (ArfGAP with SH3 domain, ankyrin repeat and PH domain 3): Luciferase reporter assay, Western blotting, qRT-PCR, RNA-seq (site GAAGG/GAGCCAG); PMID 36193254
